BCAS2 (breast carcinoma amplified sequence 2)
Signalling relations curated in SPIKE. Organism: Homo sapiens.

- Interacts with: PSMC5 (IP) [PMID 16713569]; SF3A2 [PMID 17332742]; PLRG1 (Y2H) [PMID 17145710, 17353931]; MCC (Y2H) [PMID 17145710]